# UTP--glucose-1-phosphate uridylyltransferase (UTP--glucose-1-phosphate uridylyltransferase_, galU, UniProt P0AEP3)

Organism: Escherichia coli K-12
EC: 2.7.7.9

## Function
Involved in UTP:glucose-1-phosphate uridylyltransferase activity. May play a role in stationary phase survival.

## Reactions catalysed
Glucose 1-phosphate + Uridine triphosphate + Hydrogen Ion => Pyrophosphate + Uridine diphosphate glucose
β-D-glucose 1-phosphate + Uridine triphosphate + Hydrogen Ion => Uridine diphosphate glucose + Pyrophosphate
α-D-glucose-1-phosphate + Uridine triphosphate + Hydrogen Ion => Pyrophosphate + Uridine diphosphate glucose